C-C motif chemokine 16 (gene CCL16, UniProt O15467, HMDBP07571, locus 17q11.2); also called Chemokine CC-4, Chemokine LEC, HCC-4, IL-10-inducible chemokine, LCC-1, LMC, Liver-expressed chemokine, Lymphocyte and monocyte chemoattractant, MTN-1, Monotactin-1, NCC-4, Small-inducible cytokine A16

Organism: Homo sapiens
Location: Secreted
General function: Involved in chemokine activity
Specific function: Shows chemotactic activity for lymphocytes and monocytes but not neutrophils. Also shows potent myelosuppressive activity, suppresses proliferation of myeloid progenitor cells. Recombinant SCYA16 shows chemotactic activity for monocytes and THP-1 monocytes, but not for resting lymphocytes and neutrophils. Induces a calcium flux in THP-1 cells that were desensitized by prior expression to RANTES
Domains: IL8 (PF00048)

Associated metabolites:
Calcium

Gene Ontology:
Component: extracellular region
Function: binding; chemokine activity; cytokine activity; receptor binding; protein binding
Process: immune response; immune system process

References:
PMID 15489334, PMID 10213461, PMID 9596672, PMID 9545580, PMID 9642106, PMID 10235110, PMID 10671294